Pathway figure: The phosphoinositide metabolic pathway in plants
Paper: Expansion and Functional Divergence of Inositol Polyphosphate 5-Phosphatases in Angiosperms. Zaibao Zhang, et al. Genes (Basel). 2019 May;10(5):393. PMC6562803, F1
Possible Homo sapiens genes, matched automatically to the figure's text: FOXM1, INS, NISCH, INPP5A

Caption: The phosphoinositide metabolic pathway in plants. The free hydroxyl groups of the phosphatidylinositols (PtdIns) can be phosphorylated at positions 3, 4, and/or 5 by distinct kinases (black arrows) to generate various phosphoinositides. Phospholipase C (PLC) can convert substrate PtdIns(4,5)P2 into the second messenger Ins(1,4,5)P3. The action of inositol polyphosphate 5-phosphatases (red arrows) modulates the signaling functions of these molecules.
